NFYA: innate immunity interactions
Curated in InnateDB. Organism: Homo sapiens.

- APP physically associates with NFYA (physical association). protein array, PMID 21832049